MNXR194660: reaction in the MetaNetX namespace

Reaction: N-methyl-D-dopa (MNXM1128746) + O2 (MNXM735438) = (3R)-7,8-dihydroxy-1,2,3,4-tetrahydroisoquinoline-3-carboxylate (MNXM1128748) + H2O2 (MNXM732620)
Mass and charge balanced.
Compounds:
- N-methyl-D-dopa (MNXM1128746; chebi:167491), C10H13NO4, charge 0, SMILES C[NH2+][C@H](CC1=CC=C(O)C(O)=C1)C(=O)[O-]
- O2 (MNXM735438; chebi:15379), O2, charge 0, SMILES O=O
- (3R)-7,8-dihydroxy-1,2,3,4-tetrahydroisoquinoline-3-carboxylate (MNXM1128748; chebi:167493), C10H11NO4, charge 0, SMILES O=C([O-])[C@H]1CC2=CC=C(O)C(O)=C2C[NH2+]1
- H2O2 (MNXM732620; chebi:16240), H2O2, charge 0, SMILES [H]OO[H]

The same reaction in each source database:
- Rhea 66792: N-methyl-D-dopa + O2 = (3R)-7,8-dihydroxy-1,2,3,4-tetrahydroisoquinoline-3-carboxylate + H2O2
